Reaction: diphosphate (MNXM11) + 2 ADP (MNXM40333) + AMP (MNXM728294) + Ser-tRNA(Sec) polyanion (MNXM90476) = ATP (MNXM3) + L-serine (MNXM737787) + a tRNAsec (MNXM96150)
Not balanced or not checked.
Compounds:
- diphosphate (MNXM11; chebi:33019), HO7P2, charge -3, SMILES [H]OP(=O)([O-])OP(=O)([O-])[O-]
- ADP (MNXM40333; chebi:456216), C10H12N5O10P2, charge -3, SMILES NC1=NC=NC2=C1N=CN2[C@@H]1O[C@H](COP(=O)([O-])OP(=O)([O-])[O-])[C@@H](O)[C@H]1O
- AMP (MNXM728294; chebi:456215), C10H12N5O7P, charge -2, SMILES NC1=NC=NC2=C1N=CN2[C@@H]1O[C@H](COP(=O)([O-])[O-])[C@@H](O)[C@H]1O
- Ser-tRNA(Sec) polyanion (MNXM90476; chebi:74589), C18H28NO18P2*3, charge -2, SMILES [*][C@@H]1O[C@H](COP(=O)([O-])O[C@H]2[C@@H](O)[C@H]([*])O[C@@H]2COP(=O)([O-])O[C@H]2[C@@H](O)[C@H]([*])O[C@@H]2CO)[C@@H](OC(=O)[C@@H](N)CO)[C@H]1O
- ATP (MNXM3; chebi:30616), C10H12N5O13P3, charge -4, SMILES NC1=NC=NC2=C1N=CN2[C@@H]1O[C@H](COP(=O)([O-])OP(=O)([O-])OP(=O)([O-])[O-])[C@@H](O)[C@H]1O
- L-serine (MNXM737787; chebi:33384), C3H7NO3, charge 0, SMILES [NH3+][C@@H](CO)C(=O)[O-]
- a tRNAsec (MNXM96150; metacycM:tRNA-Sec), C28H34N11O21P3*, charge -3, SMILES [*]OP(=O)([O-])OC[C@H]1O[C@@H](N2C=CC(N)=NC2=O)[C@H](O)[C@@H]1OP(=O)([O-])OC[C@H]1O[C@@H](N2C=CC(N)=NC2=O)[C@H](O)[C@@H]1OP(=O)([O-])OC[C@H]1O[C@@H](N2C=NC3=C(N)N=CN=C32)[C@H](O)[C@@H]1O

The same reaction in each source database:
- ModelSEED: ATP + L-Serine + tRNA(Sec) = 2 ADP + PPi + AMP + L-Seryl-tRNA(Sec)

Names: L-serine:tRNASec ligase (AMP-forming); R08218_c; serine--tRNA ligase
EC numbers: 6.1.1.11 (serine--tRNA ligase)
Source identifiers: ModelSEED rxn31730
MetaNetX MNXR180035
